RHEA:40955: phosphomevalonate decarboxylase

Enzyme classification: EC 4.1.1.99, phosphomevalonate decarboxylase
Equation: (R)-5-phosphomevalonate + ATP = isopentenyl phosphate + ADP + CO2 + phosphate
Left side:
- (R)-5-phosphomevalonate [(R)-5-phosphonatomevalonate(3−)]: CHEBI:58146; formula C6H10O7P, charge -3; SMILES C[C@@](O)(CCOP(=O)([O-])[O-])CC(=O)[O-]
- ATP [ATP(4−)]: CHEBI:30616; formula C10H12N5O13P3, charge -4; SMILES Nc1ncnc2c1ncn2[C@@H]1O[C@H](COP(=O)([O-])OP(=O)([O-])OP(=O)([O-])[O-])[C@@H](O)[C@H]1O
Right side:
- isopentenyl phosphate [isopentenyl phosphate(2−)]: CHEBI:65078; formula C5H9O4P, charge -2; SMILES C=C(C)CCOP(=O)([O-])[O-]
- ADP [ADP(3−)]: CHEBI:456216; formula C10H12N5O10P2, charge -3; SMILES Nc1ncnc2c1ncn2[C@@H]1O[C@H](COP(=O)([O-])OP(=O)([O-])[O-])[C@@H](O)[C@H]1O
- CO2 [carbon dioxide]: CHEBI:16526; formula CO2, charge 0; SMILES O=C=O
- phosphate [hydrogenphosphate]: CHEBI:43474; formula HO4P, charge -2; SMILES O=P([O-])([O-])O
Reaction SMILES (left to right): C[C@@](O)(CCOP(=O)([O-])[O-])CC(=O)[O-].NC1=NC=NC2=C1N=CN2[C@@H]1O[C@H](COP(=O)([O-])OP(=O)([O-])OP(=O)([O-])[O-])[C@@H](O)[C@H]1O>>C=C(C)CCOP(=O)([O-])[O-].NC1=NC=NC2=C1N=CN2[C@@H]1O[C@H](COP(=O)([O-])OP(=O)([O-])[O-])[C@@H](O)[C@H]1O.O=C=O.O=P([O-])([O-])O
Status: approved, chemically balanced.
Gene Ontology function: GO:0090710 phosphomevalonate decarboxylase activity
Cross-references: MetaCyc RXN-10067; KEGG R10561
Comment: Submitter: Friedhelm Pfeiffer

Enzymes curated in Swiss-Prot (1 proteins, 1 organisms):
- Haloferax volcanii (strain ATCC 29605 / DSM 3757 / JCM 8879 / NBRC 14742 / NCIMB 2012 / VKM B-1768 / DS2) (Halobacterium volcanii): mvaD, Phosphomevalonate decarboxylase (D4GXZ3; experimental; PMID:24375100)

Literature: PMID:24375100, PMID:16621811
